Lipid metabolism in NAFLD
Exploring the role of genetic variations in NAFLD: implications for disease pathogenesis and precision medicine approaches. Seyedeh Kosar Mahmoudi, et al. Eur J Med Res. 2024;29(NA). PMC10953212, F1

Schematic diagram of lipid metabolism in NAFLD. The uptake of circulating fatty acids from chylomicron remnants or adipose tissue by FATP2/5 and CD36 leads to lipid accumulation in the liver. Fatty acid can take part in several pathways and transferred to the mitochondria and participate in β-oxidation (A). ACSL converts fatty acids to FA-CoA, which then enters the TAG synthesis pathway via chain reactions catalyzed by GPAT, AGPAT, PAP, and DGAT (B). Produced TAGs can be stored as LDs. PNPLA3, MBOAT7, and HSD17B13 are located on the surface of lipid droplets in hepatocytes. PNPLA3 catalyzes the hydrolysis of TG, MBOAT7 plays an important role during the noncanonical hepatic triglyceride synthesis pathway, and HSD17B13 appears to be involved in hepatic lipid biogenesis and metabolism (C). At the ER, TAGs can also be packaged into VLDL by MTTP and ApoB. TM6SF2 is also located in the ER and regulates VLDL secretion. Nascent VLDL particles packaged into VLDL transport vesicles are transported from the ER to the Golgi apparatus, and Apoc3, a component of VLDL, stimulates VLDL assembly and secretion. Finally, mature VLDLs are secreted through vesicle-mediated exocytosis (D)

Text mining of the figure suggests these Homo sapiens genes: APOC3, CD36, PNPLA3, HSD17B13, MBOAT7, LPA, APOB, MTTP, TM6SF2
